Organism: Laribacter hongkongensis HLHK9
Source: RegPrecise 3
Regulator type: Transcription factor
Size: 1 genes in 1 operons
Method: comparative genomics reconstruction; positions are relative to the first gene's start codon

Regulated operons:
Operon LHK_00950
  Site: ACAGTGACAGATTG-(11)-AGGGTGACAGTTGC-(9)-GCAACTGTACTGCT-(11)-CCGGGTGTGGCTGT at -142 (score 19.2)
  LHK_00950: hypothetical protein

Regulon: Daro_1932 regulon
Regulator family: GntR/MocR
Regulator locus tag: LHK_00949
Regulog: Daro_1932 - Various betaproteobacteria
